Kinetic measurements of one enzymatic reaction
Armoracia rusticana: peroxidase (EC 1.11.1.7). Source: Differential substrate behaviour of phenol and aniline derivatives during oxidation by horseradish peroxidase: kinetic evidence for a two-step mechanism (PMID 15158733).
  - forward direction; rate law Ping Pong Uni-Uni Bi-Bi; pH 7; concentration(unknown compound) 4e-10 to 1e-09 M, rate const. 1.6e+04 ± 1200 M^-1 s^-1, Km(H2O2) 3.24e-06 ± 3.6e-07 M, Km(4-Hydroxybenzoate) 0.00344 ± 0.00036 M, rate const. 56.4 ± 6.1 s^-1, kcat 55 ± 4 s^-1

Reaction: H2O2 + 2 4-Hydroxybenzoate <-> 2 H2O + 2 4-Carboxyphenoxy radical (SABIO-RK)